4-(2-(2-chloro-4-((5-cyclopropyl-3-(2,6-dichlorophenyl)-4-isoxazolyl)methoxy)phenyl)cyclopropyl)benzoic acid
Homo sapiens, Comparative Toxicogenomics Database, MeSH C000598200

Interactions in context:
- 4-(2-(2-chloro-4-((5-cyclopropyl-3-(2,6-dichlorophenyl)-4-isoxazolyl)methoxy)phenyl)cyclopropyl)benzoic acid binds to and results in increased activity of NR1H4 protein (PMID 22918042)
